Type: protein
Organism: Homo sapiens

Curated causal relations that act on it:
- Ub:E2 (complex: E2 conjugating enzyme, Ubiquitin) up-regulates the activity of [this protein] by ubiquitination.
  Evidence (PMID 34199813; Homo sapiens): The ubiquitination process is mediated sequentially by three classes of enzymes consisting of a Ub-activating enzyme E1, a Ub-conjugating enzyme E2, and a Ub ligase E3. Ub is first activated by E1 in an adenosine 5′-triphosphate (ATP)-dependent manner t

Regulated entity: TRIM3
Identifier: O75382
Protein name: Tripartite motif-containing protein 3